Organism: Yersinia pestis bv. Antiqua (strain Nepal516)

Sub-pathway: S-adenosyl-L-methionine from L-methionine
Step 1 of 1: S-adenosylmethionine synthase, gene metK (YPN_3127), UniProt Q1CEX6, EC 2.5.1.6
  L-methionine + ATP + H2O = S-adenosyl-L-methionine + phosphate + diphosphate [RHEA:21080]
  Cofactors: Mg(2+), K(+)
  Location: Cytoplasm
  Evidence for the pathway: by sequence model

Pathway: S-adenosyl-L-methionine biosynthesis (amino-acid biosynthesis) in Yersinia pestis bv. Antiqua (strain Nepal516).
